A compound (part 2 of 2)

Reactions:
  S-Adenosyl-L-methionine + Peptide 2-[3-carboxy-3-(dimethylammonio)propyl]-L-histidine <=> this compound + Peptide diphthine (R08469, EC 2.1.1.98)
  S-Adenosyl-L-methionine + N-Methylserotonin <=> this compound + Bufotenine (R08537, EC 2.1.1.49)
  S-Adenosyl-L-methionine + 5-Hydroxyxanthotoxin <=> this compound + Isopimpinellin (R08538, EC 2.1.1.69)
  S-Adenosyl-L-methionine + L-Tryptophan <=> this compound + L-2-Methyltryptophan (R08547, EC 2.1.1.106)
  2-Polyprenyl-6-hydroxyphenol + S-Adenosyl-L-methionine <=> 2-Polyprenyl-6-methoxyphenol + this compound (R08769, EC 2.1.1.222)
  3,4-Dihydroxy-5-polyprenylbenzoate + S-Adenosyl-L-methionine <=> 3-Methoxy-4-hydroxy-5-polyprenylbenzoate + this compound (R08771, EC 2.1.1.114)
  2-Polyprenyl-3-methyl-5-hydroxy-6-methoxy-1,4-benzoquinone + S-Adenosyl-L-methionine <=> Ubiquinone + this compound (R08781, EC 2.1.1.64)
  (S)-Reticuline + S-Adenosyl-L-methionine <=> Laudanine + this compound (R08787, EC 2.1.1.291)
  (R)-Reticuline + S-Adenosyl-L-methionine <=> Laudanine + this compound (R08788, EC 2.1.1.291)
  S-Adenosyl-L-methionine + (S)-Canadine <=> this compound + (S)-cis-N-Methylcanadine (R08789, EC 2.1.1.122)
  (S)-Corytuberine + S-Adenosyl-L-methionine <=> Magnoflorine + this compound (R08791, EC 2.1.1.337)
  S-Adenosyl-L-methionine + (S)-6-O-Methylnorlaudanosoline <=> this compound + 3'-Hydroxy-N-methyl-(S)-coclaurine (R08794, EC 2.1.1.115)
  1-(3,4-Dihydroxyphenyl)-1-decene-3,5-dione + S-Adenosyl-L-methionine <=> 1-Dehydro-[6]-gingerdione + this compound (R08803, EC 2.1.1.-)
  1-(3,4-Dihydroxyphenyl)-5-hydroxy-3-decanone + S-Adenosyl-L-methionine <=> [6]-Gingerol + this compound (R08804, EC 2.1.1.-)
  dTDP-4-amino-2,3,4,6-tetradeoxy-D-glucose + 2 S-Adenosyl-L-methionine <=> dTDP-D-forosamine + 2 this compound (R08932, EC 2.1.1.324)
  S-Adenosyl-L-methionine + dTDP-4-oxo-2,6-dideoxy-D-allose <=> this compound + dTDP-3-methyl-4-oxo-2,6-dideoxy-D-glucose (R08933, EC 2.1.1.-)
  S-Adenosyl-L-methionine + TRIBOA-glucoside <=> this compound + DIMBOA-glucoside (R08973, EC 2.1.1.241)
  N1,N5,N10-Tri(hydroxyferuloyl) spermidine + S-Adenosyl-L-methionine <=> N1,N5-Di(hydroxyferuloyl)-N10-sinapoyl spermidine + this compound (R08987, EC 2.1.1.-)
  Bacteriochlorophyllide d + S-Adenosyl-L-methionine <=> Bacteriochlorophyllide c + this compound (R09063, EC 2.1.1.333)
  Diacylglycerylhomoserine + 3 S-Adenosyl-L-methionine <=> Diacylglyceryl-N,N,N-trimethylhomoserine + 3 this compound (R09073)
  1-Hydroxypyrene + S-Adenosyl-L-methionine <=> 1-Methoxypyrene + this compound (R09177, EC 2.1.1.-)
  S-Adenosyl-L-methionine + Pretetramid <=> this compound + 6-Methylpretetramide (R09189, EC 2.1.1.-)
  4-Amino-anhydrotetracycline + 2 S-Adenosyl-L-methionine <=> Anhydrotetracycline + 2 this compound (R09191, EC 2.1.1.335)
  S-Adenosyl-L-methionine + Methaneselenol <=> this compound + Dimethyl selenide (R09369, EC 2.1.1.-)
  S-Adenosyl-L-methionine + Dimethyl selenide <=> this compound + Trimethylselenonium (R09370, EC 2.1.1.96)
  S-Adenosyl-L-methionine + Hydrogen selenide <=> this compound + Methaneselenol (R09371, EC 2.1.1.-)
  S-Adenosyl-L-methionine + Iodide + H+ <=> this compound + Methyl iodide (R09523, EC 2.1.1.165)
  S-Adenosyl-L-methionine + Malonyl-[acyl-carrier protein] <=> this compound + Malonyl-[acp] methyl ester (R09543, EC 2.1.1.197)
  4'-O-Demethylrebeccamycin + S-Adenosyl-L-methionine <=> Rebeccamycin + this compound (R09569, EC 2.1.1.164)
  2 S-Adenosyl-L-methionine + Tricetin <=> 2 this compound + Tricin (R09611, EC 2.1.1.175)
  S-Adenosyl-L-methionine + Tricetin <=> this compound + 3'-O-Methyltricetin (R09612, EC 2.1.1.169, 2.1.1.175)
  S-Adenosyl-L-methionine + 3'-O-Methyltricetin <=> this compound + Tricin (R09613, EC 2.1.1.169, 2.1.1.175)
  S-Adenosyl-L-methionine + Tricin <=> this compound + 3',4',5'-O-Trimethyltricetin (R09678, EC 2.1.1.169)
  3 S-Adenosyl-L-methionine + Tricetin <=> 3 this compound + 3',4',5'-O-Trimethyltricetin (R09679, EC 2.1.1.169)
  Demethylmenaquinol + S-Adenosyl-L-methionine <=> Menaquinol + this compound (R09736, EC 2.1.1.163)
  S-Adenosyl-L-methionine + 2-Methoxy-6-all-trans-polyprenyl-1,4-benzoquinol <=> this compound + 5-Methoxy-2-methyl-3-(all-trans-polyprenyl)benzene-1,4-diol (R09737, EC 2.1.1.201)
  S-Adenosyl-L-methionine + Naringenin <=> this compound + Sakuranetin (R09791, EC 2.1.1.232)
  S-Adenosyl-L-methionine + 4'-Hydroxyflavanone <=> this compound + 4'-Methoxyflavanone (R09792, EC 2.1.1.231)
  dTDP-3-amino-3,6-dideoxy-alpha-D-galactopyranose + 2 S-Adenosyl-L-methionine <=> dTDP-3-dimethylamino-3,6-dideoxy-alpha-D-galactopyranose + 2 this compound (R09821, EC 2.1.1.236)
  Mycinamicin VI + S-Adenosyl-L-methionine <=> Mycinamicin III + this compound (R09822, EC 2.1.1.238)
  Mycinamicin III + S-Adenosyl-L-methionine <=> Mycinamicin IV + this compound (R09823, EC 2.1.1.237)
  S-Adenosyl-L-methionine + N-Demethylansamitocin P-3 <=> this compound + Ansamitocin P-3 (R09856, EC 2.1.1.-)
  S-Adenosyl-L-methionine + Resveratrol <=> this compound + 3-Methoxy-4',5-dihydroxy-trans-stilbene (R09870, EC 2.1.1.240)
  S-Adenosyl-L-methionine + 3-Methoxy-4',5-dihydroxy-trans-stilbene <=> this compound + Pterostilbene (R09871, EC 2.1.1.240)
  2 S-Adenosyl-L-methionine + Resveratrol <=> 2 this compound + Pterostilbene (R09872, EC 2.1.1.240)
  S-Adenosyl-L-methionine + 5-Guanidino-2-oxopentanoate <=> this compound + (3R)-5-Guanidino-3-methyl-2-oxopentanoate (R09939, EC 2.1.1.243)
  S-Adenosyl-L-methionine + Geranyl diphosphate <=> this compound + (E)-2-Methylgeranyl diphosphate (R09940, EC 2.1.1.255)
  2 S-Adenosyl-L-methionine + Glycine <=> 2 this compound + N,N-Dimethylglycine (R10060, EC 2.1.1.156)
  2 S-Adenosyl-L-methionine + Sarcosine <=> 2 this compound + Betaine (R10061, EC 2.1.1.157)
  3 S-Adenosyl-L-methionine + Glycine <=> 3 this compound + Betaine (R10062, EC 2.1.1.162)
  4-(3-Methylbut-2-enyl)-L-tryptophan + S-Adenosyl-L-methionine <=> 4-Dimethylallyl-L-abrine + this compound (R10166, EC 2.1.1.261)
  S-Adenosyl-L-methionine + Squalene <=> this compound + 3-Methyl-1,2-didehydro-2,3-dihydrosqualene (R10167, EC 2.1.1.262)
  S-Adenosyl-L-methionine + 3-Methyl-1,2-didehydro-2,3-dihydrosqualene <=> this compound + 3,22-Dimethyl-1,2,23,24-tetradehydro-2,3,22,23-tetrahydrosqualene (R10168, EC 2.1.1.262)
  2 S-Adenosyl-L-methionine + Squalene <=> 2 this compound + 3,22-Dimethyl-1,2,23,24-tetradehydro-2,3,22,23-tetrahydrosqualene (R10169, EC 2.1.1.262)
  S-Adenosyl-L-methionine + C30 Botryococcene <=> this compound + 3-Methyl-1,2-didehydro-2,3-dihydrobotryococcene (R10195, EC 2.1.1.263)
  S-Adenosyl-L-methionine + 3-Methyl-1,2-didehydro-2,3-dihydrobotryococcene <=> this compound + 3,20-Dimethyl-1,2,21,22-tetradehydro-2,3,20,21-tetrahydrobotryococcene (R10196, EC 2.1.1.263)
  S-Adenosyl-L-methionine + C30 Botryococcene <=> this compound + 20-Methyl-21,22-didehydro-20,21-dihydrobotryococcene (R10197, EC 2.1.1.263)
  S-Adenosyl-L-methionine + 20-Methyl-21,22-didehydro-20,21-dihydrobotryococcene <=> this compound + 3,20-Dimethyl-1,2,21,22-tetradehydro-2,3,20,21-tetrahydrobotryococcene (R10198, EC 2.1.1.263)
  2 S-Adenosyl-L-methionine + C30 Botryococcene <=> 2 this compound + 3,20-Dimethyl-1,2,21,22-tetradehydro-2,3,20,21-tetrahydrobotryococcene (R10199, EC 2.1.1.263)
  Eugenol + S-Adenosyl-L-methionine <=> Methyleugenol + this compound (R10250, EC 2.1.1.146)
  Chavicol + S-Adenosyl-L-methionine <=> Estragole + this compound (R10251, EC 2.1.1.146)
  Isochavicol + S-Adenosyl-L-methionine <=> Anethole + this compound (R10252, EC 2.1.1.279)
  3 S-Adenosyl-L-methionine + Peptide 2-(3-carboxy-3-aminopropyl)-L-histidine <=> 3 this compound + Peptide diphthine (R10306, EC 2.1.1.98)
  S-Adenosyl-L-methionine + Dihydrosterigmatocystin <=> this compound + Dihydro-O-methylsterigmatocystin (R10307, EC 2.1.1.110)
  S-Adenosyl-L-methionine + Dihydrodemethylsterigmatocystin <=> this compound + Dihydrosterigmatocystin (R10403, EC 2.1.1.109)
  S-Adenosyl-L-methionine <=> this compound (R10404, EC 2.1.1.-)
  S-Adenosyl-L-methionine + Phenylpyruvate <=> this compound + (3S)-2-Oxo-3-phenylbutanoate (R10431, EC 2.1.1.281)
  S-Adenosyl-L-methionine + Benzoate <=> this compound + Methyl benzoate (R10447, EC 2.1.1.273)
  S-Adenosyl-L-methionine + Salicylate <=> this compound + Methyl salicylate (R10448, EC 2.1.1.274)
  S-Adenosyl-L-methionine + Gibberellin A9 <=> this compound + Methyl gibberellin A9 (R10449, EC 2.1.1.275)
  S-Adenosyl-L-methionine + Gibberellin A4 <=> this compound + Methyl gibberellin A4 (R10450, EC 2.1.1.276)
  S-Adenosyl-L-methionine + Anthranilate <=> this compound + O-Methyl anthranilate (R10451, EC 2.1.1.277)
  S-Adenosyl-L-methionine + Indole-3-acetate <=> this compound + Methyl (indol-3-yl)acetate (R10452, EC 2.1.1.278)
  S-Adenosyl-L-methionine + 8-Demethylnovobiocic acid <=> this compound + Novobiocic acid (R10454, EC 2.1.1.284)
  S-Adenosyl-L-methionine + Emodin <=> this compound + Questin (R10472, EC 2.1.1.283)
  S-Adenosyl-L-methionine + gamma-Tocotrienol <=> this compound + alpha-Tocotrienol (R10491, EC 2.1.1.95)
  S-Adenosyl-L-methionine + delta-Tocotrienol <=> this compound + beta-Tocotrienol (R10492, EC 2.1.1.95)
  2 ATP + S-Adenosyl-L-methionine + Anthranilate + L-Phenylalanine <=> Cyclopeptine + 2 AMP + 2 Diphosphate + this compound (R10495, EC 6.3.2.40)
  S-Adenosyl-L-methionine + Adenine in rRNA <=> this compound + N1-Methyladenine in rRNA (R10497, EC 2.1.1.286, 2.1.1.287)
  S-Adenosyl-L-methionine + 7-[(3S)-3-Amino-3-carboxypropyl]-4-demethylwyosine in tRNA(Phe) <=> this compound + 7-[(3S)-(3-Amino-3-carboxypropyl)]wyosine in tRNA(Phe) (R10498, EC 2.1.1.282)
  S-Adenosyl-L-methionine + L-Histidine <=> this compound + Nalpha-Methylhistidine (R10523, EC 2.1.1.44)
  S-Adenosyl-L-methionine + Nalpha-Methylhistidine <=> this compound + N,N-Dimethylhistidine (R10524, EC 2.1.1.44)
  7-[(3S)-(3-Amino-3-carboxypropyl)]wyosine in tRNA(Phe) + S-Adenosyl-L-methionine <=> 7-[(3S)-3-Amino-3-(methoxycarbonyl)propyl]wyosine in tRNA(Phe) + this compound (R10586, EC 2.1.1.290)
  7-[(3S)-3-Amino-3-(methoxycarbonyl)propyl]wyosine in tRNA(Phe) + S-Adenosyl-L-methionine + CO2 <=> Wybutosine in tRNA(Phe) + this compound (R10587, EC 2.3.1.231)
  S-Adenosyl-L-methionine + 6-Hydroxytryprostatin B <=> this compound + Tryprostatin A (R10588, EC 2.1.1.293)
  (S)-Reticuline + S-Adenosyl-L-methionine <=> (S)-Laudanine + this compound (R10605, EC 2.1.1.291)
  (R)-Reticuline + S-Adenosyl-L-methionine <=> (-)-Laudanidine + this compound (R10606, EC 2.1.1.291)
  tRNA containing 6-isopentenyladenosine + Sulfur donor + 2 S-Adenosyl-L-methionine <=> 2-Methylthio-N6-dimethylallyladenine in tRNA + this compound + L-Methionine + 5'-Deoxyadenosine (R10645, EC 2.8.4.3)
  2-Thio-N6-dimethylallyladenine in tRNA + S-Adenosyl-L-methionine <=> 2-Methylthio-N6-dimethylallyladenine in tRNA + this compound (R10647, EC 2.8.4.3)
  N6-L-Threonylcarbamoyladenine in tRNA + Sulfur donor + 2 S-Adenosyl-L-methionine <=> 2-Methylthio-N6-L-threonylcarbamoyladenine in tRNA + this compound + L-Methionine + 5'-Deoxyadenosine (R10649, EC 2.8.4.5)
  2-Thio-N6-L-threonylcarbamoyladenine in tRNA + S-Adenosyl-L-methionine <=> 2-Methylthio-N6-L-threonylcarbamoyladenine in tRNA + this compound (R10651, EC 2.8.4.5)
  [Ribosomal protein uS12]-L-aspartate + Sulfur donor + 2 S-Adenosyl-L-methionine + Reduced acceptor <=> [Ribosomal protein uS12]-3-methylthioaspartate + this compound + L-Methionine + 5'-Deoxyadenosine + Acceptor (R10652, EC 2.8.4.4)
  S-Adenosyl-L-methionine + 3-O-Phospho-alpha-D-Man-(1->2)-alpha-D-Man-(1->2)-[alpha-D-Man-(1->3)-alpha-D-Man-(1->3)-alpha-D-Man-(1->2)-alpha-D-Man-(1->2)]n-alpha-D-Man-(1->3)-alpha-D-Man-(1->3)-alpha-D-Man-(1->3)-alpha-D-GlcNAc-diphospho-ditrans,octacis-undecaprenol <=> this compound + 3-O-Methylphospho-alpha-D-Man-(1->2)-alpha-D-Man-(1->2)-[alpha-D-Man-(1->3)-alpha-D-Man-(1->3)-alpha-D-Man-(1->2)-alpha-D-Man-(1->2)]n-alpha-D-Man-(1->3)-alpha-D-Man-(1->3)-alpha-D-Man-(1->3)-alpha-D-GlcNAc-diphospho-ditrans,octacis-undecaprenol (R10658, EC 2.1.1.294)
  S-Adenosyl-L-methionine + (+/-)-Pavine <=> this compound + N-Methylpavine (R10680, EC 2.1.1.300)
  S-Adenosyl-L-methionine + 2-Methyl-6-solanyl-1,4-benzoquinol <=> this compound + Plastoquinol-9 (R10709, EC 2.1.1.295)
  S-Adenosyl-L-methionine + 6-Geranylgeranyl-2-methylbenzene-1,4-diol <=> this compound + 6-Geranylgeranyl-2,3-dimethylbenzene-1,4-diol (R10710, EC 2.1.1.295)
  2 S-Adenosyl-L-methionine + Adenine in rRNA <=> 2 this compound + N6-Dimethyladenine in rRNA (R10716, EC 2.1.1.182, 2.1.1.183)
  Protein glutamine + S-Adenosyl-L-methionine <=> Protein N5-methyl-L-glutamine + this compound (R10806, EC 2.1.1.297, 2.1.1.298)
  S-Adenosyl-L-methionine + m7G(5')pppRm-mRNA <=> this compound + 5'-(N7-Methyl 5'-triphosphoguanosine)-(2'-O-methyl-purine-ribonucleotide)-(2'-O-methyl-ribonucleotide)-[mRNA] (R10812, EC 2.1.1.296)
  S-Adenosyl-L-methionine + 3'-Hydroxyflavone <=> this compound + 3'-Methoxyflavone (R10824, EC 2.1.1.42)
  S-Adenosyl-L-methionine + 8-Demethyl-8-alpha-L-rhamnosyltetracenomycin C <=> this compound + 8-Demethyl-8-(2-O-methyl-alpha-L-rhamnosyl)tetracenomycin C (R10956, EC 2.1.1.305)
  S-Adenosyl-L-methionine + 8-Demethyl-8-(2-O-methyl-alpha-L-rhamnosyl)tetracenomycin C <=> this compound + 8-Demethyl-8-(2,3-di-O-methyl-alpha-L-rhamnosyl)tetracenomycin C (R10957, EC 2.1.1.306)
  S-Adenosyl-L-methionine + 8-Demethyl-8-(2,3-di-O-methyl-alpha-L-rhamnosyl)tetracenomycin C <=> this compound + 8-Demethyl-8-(2,3,4-tri-O-methyl-alpha-L-rhamnosyl)tetracenomycin C (R10958, EC 2.1.1.307)
  S-Adenosyl-L-methionine + 8-Demethyl-8-(2,3,4-tri-O-methyl-alpha-L-rhamnosyl)tetracenomycin C <=> this compound + Elloramycin A (R10959, EC 2.1.1.-)
  S-Adenosyl-L-methionine + 3-Hydroxy-5-methyl-1-naphthoate <=> this compound + 3-Methoxy-5-methyl-1-naphthoate (R10962, EC 2.1.1.302)
  S-Adenosyl-L-methionine + 2,7-Dihydroxy-5-methyl-1-naphthoate <=> this compound + 2-Hydroxy-7-methoxy-5-methyl-1-naphthoate (R10963, EC 2.1.1.303)
  S-Adenosyl-L-methionine + L-Tyrosine <=> this compound + 3-Methyl-L-tyrosine (R10964, EC 2.1.1.304)
  S-Adenosyl-L-methionine + dTDP-4-oxo-6-deoxy-D-allose <=> this compound + dTDP-4-oxo-5-C-methyl-L-rhamnose (R11020, EC 2.1.1.-)
  S-Adenosyl-L-methionine + dTDP-4-oxo-2,6-dideoxy-L-mannose <=> this compound + dTDP-3-O-methyl-4-oxo-2,6-dideoxy-L-mannose (R11041, EC 2.1.1.-)
  2 S-Adenosyl-L-methionine + dTDP-3-amino-2,3,6-trideoxy-4-keto-D-glucose <=> 2 this compound + dTDP-3-N,N-dimethylamino-2,3,6-trideoxy-4-keto-D-glucose (R11045, EC 2.1.1.-)
  4 S-Adenosyl-L-methionine + Peptide 2-(3-carboxy-3-aminopropyl)-L-histidine <=> 4 this compound + Peptide diphthine methyl ester (R11165, EC 2.1.1.314)
  S-Adenosyl-L-methionine + 7-Demethylmitomycin A <=> this compound + Mitomycin A (R11191, EC 2.1.1.316)
  S-Adenosyl-L-methionine + 7-Demethylmitomycin B <=> this compound + Mitomycin B (R11192, EC 2.1.1.316)
  S-Adenosyl-L-methionine + (4E,8E)-Sphinga-4,8-dienine ceramide <=> this compound + 9-Methyl-(4E,8E)-sphinga-4,8-dienine ceramide (R11193, EC 2.1.1.317)
  S-Adenosyl-L-methionine + Protein-L-arginine <=> this compound + Protein N(omega)-methyl-L-arginine (R11216, EC 2.1.1.319, 2.1.1.320)
  S-Adenosyl-L-methionine + Protein N(omega)-methyl-L-arginine <=> this compound + Protein N(omega),N(omega)-dimethyl-L-arginine (R11217, EC 2.1.1.319)
  S-Adenosyl-L-methionine + Protein N(omega)-methyl-L-arginine <=> this compound + Protein N(omega),N(omega)'-dimethyl-L-arginine (R11218, EC 2.1.1.320)
  2 S-Adenosyl-L-methionine + Protein-L-arginine <=> 2 this compound + Protein N(omega),N(omega)-dimethyl-L-arginine (R11219, EC 2.1.1.319)
  2 S-Adenosyl-L-methionine + Protein-L-arginine <=> 2 this compound + Protein N(omega),N(omega)'-dimethyl-L-arginine (R11220, EC 2.1.1.320)
  S-Adenosyl-L-methionine + Protein-L-arginine <=> this compound + Protein N5-methyl-L-arginine (R11221, EC 2.1.1.322)
  S-Adenosyl-L-methionine + Pluviatolide <=> this compound + Bursehernin (R11230, EC 2.1.1.323)
  S-Adenosyl-L-methionine + 3''-Amino-3''-deoxygentamicin A2 <=> this compound + Gentamicin A (R11292, EC 2.1.1.-)
  S-Adenosyl-L-methionine + 6-Methylsalicylyl-CoA <=> this compound + 3,6-Dimethylsalicylyl-CoA (R11371, EC 2.1.1.-)
  S-Adenosyl-L-methionine + Orsellinate-[acp] <=> this compound + 2-Methoxyorsellinate-[acp] (R11413, EC 2.1.1.-)
  S-Adenosyl-L-methionine + 3-Hydroxy-5-iodo-2-methoxyorsellinate-[acp] <=> this compound + 5-Iodo-2,3-dimethoxyorsellinate-[acp] (R11416, EC 2.1.1.-)
  2 Malonyl-CoA + Acyl-carrier protein + 2 NADPH + 2 H+ + S-Adenosyl-L-methionine <=> (S)-2-Methylbutanoyl-[acp] + 2 CoA + 2 CO2 + 2 NADP+ + this compound + H2O (R11445, EC 2.3.1.244)
  S-Adenosyl-L-methionine + dTDP-4-amino-2,3,4,6-tetradeoxy-D-glucose <=> this compound + dTDP-4-(methylamino)-2,3,4,6-tetradeoxy-D-glucose (R11452, EC 2.1.1.324)
  S-Adenosyl-L-methionine + dTDP-4-(methylamino)-2,3,4,6-tetradeoxy-D-glucose <=> this compound + dTDP-D-forosamine (R11453, EC 2.1.1.324)
  S-Adenosyl-L-methionine + dTDP-L-rhamnose <=> this compound + dTDP-3-O-methyl-beta-L-rhamnose (R11469, EC 2.1.1.-)
  S-Adenosyl-L-methionine + dTDP-4-amino-2,4-dideoxy-beta-L-xylose <=> this compound + dTDP-4-methylamino-2,4-dideoxy-beta-L-xylose (R11476, EC 2.1.1.-)
  8-Ethyl-12-methyl-3-vinylbacteriochlorophyllide d + S-Adenosyl-L-methionine <=> 8,12-Diethyl-3-vinylbacteriochlorophyllide d + this compound (R11507, EC 2.1.1.331)
  8,12-Diethyl-3-vinylbacteriochlorophyllide d + S-Adenosyl-L-methionine <=> 12-Ethyl-8-propyl-3-vinylbacteriochlorophyllide d + this compound (R11508, EC 2.1.1.332)
  12-Ethyl-8-propyl-3-vinylbacteriochlorophyllide d + S-Adenosyl-L-methionine <=> 12-Ethyl-8-isobutyl-3-vinylbacteriochlorophyllide d + this compound (R11509, EC 2.1.1.332)
  S-Adenosyl-L-methionine + 4-Amino-anhydrotetracycline <=> this compound + 4-Methylamino-4-de(dimethylamino)anhydrotetracycline (R11520, EC 2.1.1.335)
  S-Adenosyl-L-methionine + 4-Methylamino-4-de(dimethylamino)anhydrotetracycline <=> this compound + Anhydrotetracycline (R11521, EC 2.1.1.335)
  S-Adenosyl-L-methionine + Phenazine-1-carboxylate + H+ <=> this compound + 5-Methylphenazine-1-carboxylate (R11533, EC 2.1.1.327)
  S-Adenosyl-L-methionine + N-Demethylindolmycin <=> this compound + Indolmycin (R11534, EC 2.1.1.328)
  S-Adenosyl-L-methionine + (-)-5'-Demethylyatein <=> this compound + Dihydroanhydropodorhizol (R11545, EC 2.1.1.330)
  S-Adenosyl-L-methionine + Methanethiol <=> this compound + Dimethyl sulfide (R11546, EC 2.1.1.334)
  S-Adenosyl-L-methionine + Cobalt-factor III + Reduced acceptor <=> this compound + Cobalt-precorrin 4 + Acceptor (R11580, EC 2.1.1.272)
  S-Adenosyl-L-methionine + (S)-Reticuline <=> this compound + (S)-Tembetarine (R11595, EC 2.1.1.337)
  4-Hydroxy-2,2'-bipyrrole-5-carbaldehyde + S-Adenosyl-L-methionine <=> 4-Methoxy-2,2'-bipyrrole-5-carbaldehyde + this compound (R11670, EC 2.1.1.-)
  Deacetylisoipecoside + S-Adenosyl-L-methionine <=> 6-O-Methyldeacetylisoipecoside + this compound (R11681, EC 2.1.1.-)
  7'-O-Demethylcephaeline + S-Adenosyl-L-methionine <=> Cephaeline + this compound (R11685, EC 2.1.1.395, 2.1.1.-)
  Cephaeline + S-Adenosyl-L-methionine <=> Emetine + this compound (R11686, EC 2.1.1.396, 2.1.1.-)
  4'-O-Desmethyl-3-O-acetylpapaveroxine + S-Adenosyl-L-methionine <=> 3-O-Acetylpapaveroxine + this compound (R11692, EC 2.1.1.352, 2.1.1.-)
  2 S-Adenosyl-L-methionine + 3-(Aminomethyl)indole <=> 2 this compound + Gramine (R11697, EC 2.1.1.340)
  S-Adenosyl-L-methionine + 3-(Aminomethyl)indole <=> this compound + (1H-Indol-3-yl)-N-methylmethanamine (R11698, EC 2.1.1.340)
  S-Adenosyl-L-methionine + (1H-Indol-3-yl)-N-methylmethanamine <=> this compound + Gramine (R11699, EC 2.1.1.340)
  2 S-Adenosyl-L-methionine + Heme + 2 Reduced flavodoxin <=> this compound + L-Methionine + 5'-Deoxyadenosine + Anaerobilin + Fe2+ + 2 Oxidized flavodoxin (R11700, EC 2.1.1.342)
  (S)-Norreticuline + S-Adenosyl-L-methionine <=> (S)-Norlaudanine + this compound (R11731, EC 2.1.1.-)
  (S)-Norlaudanine + S-Adenosyl-L-methionine <=> (S)-Tetrahydropapaverine + this compound (R11740)
  2 S-Adenosyl-L-methionine + 8-Amino-8-demethylriboflavin <=> 2 this compound + Roseoflavin (R11778, EC 2.1.1.343)
  S-Adenosyl-L-methionine + 8-Amino-8-demethylriboflavin <=> this compound + 8-Demethyl-8-(methylamino)riboflavin (R11779, EC 2.1.1.343)
  S-Adenosyl-L-methionine + 8-Demethyl-8-(methylamino)riboflavin <=> this compound + Roseoflavin (R11780, EC 2.1.1.343)
  3 S-Adenosyl-L-methionine + Ornithine lipid <=> 3 this compound + N,N,N-Trimethylornithine lipid (R11797, EC 2.1.1.344)
  S-Adenosyl-L-methionine + Ornithine lipid <=> this compound + N-Methylornithine lipid (R11798, EC 2.1.1.344)
  S-Adenosyl-L-methionine + N-Methylornithine lipid <=> this compound + N,N-Dimethylornithine lipid (R11799, EC 2.1.1.344)
  S-Adenosyl-L-methionine + N,N-Dimethylornithine lipid <=> this compound + N,N,N-Trimethylornithine lipid (R11800, EC 2.1.1.344)
  2 S-Adenosyl-L-methionine + Norbaeocystin <=> 2 this compound + Psilocybin (R11934, EC 2.1.1.345)
  S-Adenosyl-L-methionine + Norbaeocystin <=> this compound + Baeocystin (R11935, EC 2.1.1.345)
  S-Adenosyl-L-methionine + Baeocystin <=> this compound + Psilocybin (R11936, EC 2.1.1.345)
  S-Adenosyl-L-methionine + Adenine in U6 snRNA <=> this compound + N6-Methyladenine in U6 snRNA (R11953, EC 2.1.1.346)
  S-Adenosyl-L-methionine + (+)-Kolavelool <=> this compound + (+)-O-Methylkolavelool (R11954, EC 2.1.1.347)
  S-Adenosyl-L-methionine + Adenine in mRNA <=> this compound + N6-Methyladenine in mRNA (R12011, EC 2.1.1.348)
  17-O-Acetylnorajmaline + S-Adenosyl-L-methionine <=> 17-O-Acetylajmaline + this compound (R12138)
  S-Adenosyl-L-methionine + 1,6-Didemethyltoxoflavin <=> this compound + Reumycin (R12157, EC 2.1.1.349)
  S-Adenosyl-L-methionine + Reumycin <=> this compound + Toxoflavine (R12158, EC 2.1.1.349)
  Naringenin + S-Adenosyl-L-methionine <=> Isosakuranetin + this compound (R12213, EC 2.1.1.231)
  2 S-Adenosyl-L-methionine + Menaquinone + Reduced flavodoxin <=> this compound + L-Methionine + 5'-Deoxyadenosine + 8-Methylmenaquinone + Oxidized flavodoxin (R12238, EC 2.1.1.350)
  2 S-Adenosyl-L-methionine + 2-Demethylmenaquinone + Reduced flavodoxin <=> this compound + L-Methionine + 5'-Deoxyadenosine + 2-Demethyl-8-methylmenaquinone + Oxidized flavodoxin (R12239, EC 2.1.1.350)
  Narcotoline + S-Adenosyl-L-methionine <=> alpha-Narcotine + this compound (R12262, EC 2.1.1.352)
  S-Adenosyl-L-methionine + Nocamycin E <=> this compound + Nocamycin I (R12263, EC 2.1.1.351)
  S-Adenosyl-L-methionine + Xanthohumol <=> this compound + 4-O-Methylxanthohumol (R12264, EC 2.1.1.339)
  S-Adenosyl-L-methionine + Demethylluteothin <=> this compound + Luteothin (R12336, EC 2.1.1.353)
  Cyclo(L-Trp-L-Phe) + S-Adenosyl-L-methionine <=> N-Methyl-cyclo(L-Trp-L-Phe) + this compound (R12414, EC 2.1.1.-)
  Glandicoline B + S-Adenosyl-L-methionine <=> Meleagrin + this compound (R12443, EC 2.1.1.-)
  N1-Hydroxy-roquefortine C + S-Adenosyl-L-methionine <=> Roquefortine F + this compound (R12447, EC 2.1.1.-)
  S-Adenosyl-L-methionine + Cycloartenol <=> this compound + Cyclolaudenol (R12458, EC 2.1.1.142)
  2 S-Adenosyl-L-methionine + Cytidine 5'-{[hydroxy(2-hydroxyethyl)phosphonoyl]phosphate} + Reduced acceptor <=> this compound + 5'-Deoxyadenosine + L-Methionine + Cytidine 5'-({hydroxy[(S)-2-hydroxypropyl]phosphonoyl}phosphate) + Acceptor (R12497, EC 2.1.1.308)
  S-Adenosyl-L-methionine + trans,trans-Farnesyl diphosphate <=> this compound + Pre-sodorifen diphosphate (R12524, EC 2.1.1.363)
  S-Adenosyl-L-methionine + 3,3'-Di-O-methyl-4alpha-mannobiose <=> this compound + 1,3,3'-Tri-O-methyl-4alpha-mannobiose (R12632, EC 2.1.1.365)
  S-Adenosyl-L-methionine + 3-Demethylubiquinol <=> this compound + Ubiquinol (R12657, EC 2.1.1.64)
  S-Adenosyl-L-methionine + (2R)-2-Hydroxy-4-(methylsulfanyl)butanoate <=> this compound + (2R)-4-(Dimethylsulfaniumyl)-2-hydroxybutanoate (R12666, EC 2.1.1.373)
  S-Adenosyl-L-methionine + 2-Heptyl-4-hydroxyquinoline-N-oxide <=> this compound + 2-Heptyl-1-methoxyquinolin-4(1H)-one (R12667, EC 2.1.1.374)
  1'-Hydroxy-1',2'-dihydro-beta,psi-caroten-4'-one + S-Adenosyl-L-methionine <=> Thiothece-474 + this compound (R12753, EC 2.1.1.210)
  2 S-Adenosyl-L-methionine + Protein-L-arginine + Reduced acceptor <=> this compound + L-Methionine + 5'-Deoxyadenosine + Protein-(5S)-C-methyl-L-arginine + Acceptor (R12788, EC 2.1.1.379)
  S-Adenosyl-L-methionine + Esculetin <=> this compound + Isoscopoletin (R12842, EC 2.1.1.-)
  S-Adenosyl-L-methionine + Isoscopoletin <=> this compound + Scoparone (R12843, EC 2.1.1.-)
  S-Adenosyl-L-methionine + Esculetin <=> this compound + Scopoletin (R12844, EC 2.1.1.-)
  S-Adenosyl-L-methionine + 5-Hydroxybenzimidazole <=> this compound + 5-Methoxybenzimidazole (R12854, EC 2.1.1.405, 2.1.1.-)
  S-Adenosyl-L-methionine + Arsenic triglutathione + Thioredoxin + 2 H2O <=> this compound + Methanearsonous acid + 3 Glutathione + Thioredoxin disulfide (R12917, EC 2.1.1.137)
  2 S-Adenosyl-L-methionine + Arsenic triglutathione + 2 Thioredoxin + H2O <=> 2 this compound + Dimethylarsinous acid + 3 Glutathione + 2 Thioredoxin disulfide (R12918, EC 2.1.1.137)
  3 S-Adenosyl-L-methionine + Arsenic triglutathione + 3 Thioredoxin <=> 3 this compound + Trimethylarsane + 3 Glutathione + 3 Thioredoxin disulfide (R12919, EC 2.1.1.137)
  S-Adenosyl-L-methionine + 3-Amino-2,4-dihydroxybenzoate <=> this compound + 3-Amino-2-hydroxy-4-methoxybenzoate (R12928, EC 2.1.1.380)
  S-Adenosyl-L-methionine + L-Arginine <=> this compound + N(omega)-Methyl-L-arginine (R12929, EC 2.1.1.381)
  S-Adenosyl-L-methionine + 5-Dehydro-6-demethoxy-6-hydroxyfumagillol <=> this compound + 5-Dehydrofumagillol (R13123, EC 2.1.1.387)
  Gentamicin X2 + 2 S-Adenosyl-L-methionine + Reduced acceptor <=> Antibiotic G-418 + 5'-Deoxyadenosine + L-Methionine + this compound + Acceptor (R13180, EC 2.1.1.390)
  S-Adenosyl-L-methionine + Cob(I)alamin <=> this compound + Methylcobalamin (R13182, EC 2.1.1.106, 2.1.1.308)
  S-Adenosyl-L-methionine + Demethylgadusol <=> this compound + Gadusol (R13236, EC 2.1.1.391)
  10-Hydroxystrychnine + S-Adenosyl-L-methionine <=> beta-Colubrine + this compound (R13339, EC 2.1.1.397)
  S-Adenosyl-L-methionine + Ajmaline <=> this compound + 4-Methylajmaline (R13356, EC 2.1.1.393)
  (2R,3R,5R)-2-(S-Pantetheinyl)-carbapenam-3-carboxylate + 2 S-Adenosyl-L-methionine + Reduced acceptor <=> (2R,3R,5S,6R)-6-(Methyl)-2-(S-pantetheinyl)-carbapenam-3-carboxylate + this compound + 5'-Deoxyadenosine + L-Methionine + Acceptor (R13357, EC 2.1.1.394)
  (2R,3R,5S,6R)-6-(Methyl)-2-(S-pantetheinyl)-carbapenam-3-carboxylate + 2 S-Adenosyl-L-methionine + Reduced acceptor <=> (2R,3R,5S,6R)-6-(Ethyl)-2-(S-pantetheinyl)-carbapenam-3-carboxylate + this compound + 5'-Deoxyadenosine + L-Methionine + Acceptor (R13358, EC 2.1.1.394)
  2 S-Adenosyl-L-methionine + N-Acetyldemethylphosphinothricin + Reduced acceptor <=> this compound + 5'-Deoxyadenosine + L-Methionine + N-Acetylphosphinothricin + Acceptor (R13411, EC 2.1.1.326)
  2 S-Adenosyl-L-methionine + N-Acetyldemethylphosphinothricin tripeptide + Reduced acceptor <=> this compound + 5'-Deoxyadenosine + L-Methionine + N-Acetylbialaphos + Acceptor (R13413, EC 2.1.1.326)
  S-Adenosyl-L-methionine + 3'-Hydroxyisoflavone <=> this compound + 3'-Methoxyisoflavone (R13427, EC 2.1.1.398)
  S-Adenosyl-L-methionine + Resveratrol <=> this compound + 4'-O-Methyl-trans-resveratrol (R13428, EC 2.1.1.399)
  S-Adenosyl-L-methionine + 6-Carboxymethyl-5-methyl-4-hydroxypyridin-2-ol <=> this compound + 6-Carboxymethyl-3,5-dimethyl-4-hydroxypyridin-2-ol (R13499, EC 2.1.1.400)
  S-Adenosyl-L-methionine + Nicotinate <=> this compound + Methyl nicotinate (R13500, EC 2.1.1.401)
  S-Adenosyl-L-methionine + N-Acetylneuraminate <=> this compound + N-Acetyl-8-O-methyl-neuraminate (R13501, EC 2.1.1.402)
  S-Adenosyl-L-methionine + Ecgonone <=> this compound + Ecgonone methyl ester (R13502, EC 2.1.1.403)
  (11R)-Carlactonoic acid + S-Adenosyl-L-methionine <=> (11R)-Methyl carlactonoate + this compound (R13561, EC 2.1.1.-)

Pathways:
  Cysteine and methionine metabolism (map00270)
  One carbon pool by folate (map00670)
  Metabolic pathways (map01100)
  Biosynthesis of amino acids (map01230)
  Biosynthesis of cofactors (map01240)
  Folate transport and metabolism (map04981)
  Chemical carcinogenesis - reactive oxygen species (map05208)

Modules:
  Methionine degradation (M00035)
  Cysteine biosynthesis, methionine => cysteine (M00609)

The compound described above: S-Adenosyl-L-homocysteine
KEGG compound C00021

Cross-references:
  CAS: 979-92-0
  PubChem: 3323
  ChEBI: 16680 181457
  KNApSAcK: C00007230
  PDB-CCD: SAH[PDBj] SAO[PDBj]
  J-GLOBAL: J14.397I
